Pathway figure: Cross talk between ROS and NFKB signaling pathway
Paper: ROS and ROS-Mediated Cellular Signaling. Jixiang Zhang, et al. Oxid Med Cell Longev. 2016;2016:4350965. PMC4779832, F2
Automatic matches of the figure's words to Homo sapiens gene names (unchecked): RELB, NEDD8, RELA

Caption: Cross talk between ROS and NF-κB signaling pathway. MEKK1, mitogen-activated protein kinase kinase kinase 1; PKC, protein kinase C; NIK, NF-κB inducing kinase; NEDD8, neural precursor cell expressed developmentally downregulated 8.
